Ubiquitylation maintains the equilibrium between differentiation and transformation in adult stem cells
Regulation of stem cell function by protein ubiquitylation. Alexandros Strikoudis, et al. EMBO Rep. 2014 Apr;15(4):365-382. PMC3989668, Figure 3

Ubiquitylation maintains the equilibrium between differentiation and transformation in adult stem cells.(A) The E3 ligases Itch, SCFFbxw7, and Smurf2 regulate levels of Notch, p63, and β-catenin in epidermal stem cells, mediating keratinocyte differentiation. (B) In intestinal stem cells, the Wnt signaling pathway is modulated by ubiquitylation. Rnf43 and Znrf3 control Frizzled proteins, whereas APC and SCFβTrcp regulate β-catenin degradation, collectively controlling differentiation in the intestine. The alteration of this balance due to mutation results in tumor formation.

Automatic matches of the figure's words to Homo sapiens gene names (unchecked): SMAD7, SMURF2, CTNNB1, RNF43, FBXW7, ZNRF3, ITCH, APC
